Possible Homo sapiens genes, matched automatically to the figure's text: CDH1, CTNNB1, C5, LRP6, LRP5
Possible Mus musculus genes, matched automatically to the figure's text: Cdh1, Ctnnb1, Lrp6, Lrp5

Caption: TJ, AJ, and desmosomes exist between two adjacent hepatocytes. TJ prevent mixing of blood (red) in sinusoid and bile (green) in canaliculi, and prevent mixing of blood from adjacent sinusoids. Dual loss of catenins at AJ affects TJ to disrupt hepatic tissue barrier, resulting in para-hepatocyte leaks allowing mixing of blood and bile, and blood from one sinusoid to another.A model depicting distinct mechanisms by which β-catenin regulates hepatic TJ integrity. At AJ, β-catenin or in its absence γ-catenin, stabilizes E-cadherin and in turn stabilizes TJ proteins occludin and plaque-forming claudins -3 and -5. As a component of the Wnt signaling pathway, β-catenin non-redundantly regulates expression of claudin-2 essential for biliary canalicular structure and bile flow. Loss of β-catenin alone affects claudin-2 expression only, but dual loss of catenins additionally affects occludin and plaque-forming claudins to affect TJ structure and barrier function.
Paper: Dual Catenin Loss in Murine Liver Causes Tight Junctional Deregulation and Progressive Intrahepatic Cholestasis. Tirthadipa Pradhan-Sundd, et al. Hepatology. 2018 Jun;67(6):2320-2337. PMC5893443, F8
Pathway figure: Dual Catenin Loss in Murine Liver Causes Tight Junctional Deregulation and Progressive Intrahepatic Cholestasis
